EC 2.4.1.207: xyloglucan:xyloglucosyl transferase

Other names: endo-xyloglucan transferase; xyloglucan endotransglycosylase
Class: Transferases (EC 2.-.-.-) > Glycosyltransferases (EC 2.4.-.-) > Hexosyltransferases (EC 2.4.1.-)
Reaction catalysed:
- breaks a beta-(1->4) bond in the backbone of a xyloglucan and transfers the xyloglucanyl segment on to O-4 of the non-reducing terminal glucose residue of an acceptor, which can be a xyloglucan or an oligosaccharide of xyloglucan
Comments:
- Does not use cello-oligosaccharides as either donor or acceptor.

Swiss-Prot proteins (48 in 10 organisms):
- Arabidopsis thaliana (Mouse-ear cress): XTH10 (Q9ZVK1), XTH11 (Q9SMP1), XTH12 (Q9FKL9), XTH13 (Q9FKL8), XTH14 (Q9ZSU4), XTH15 (Q38911), XTH16 (Q8LG58), XTH17 (O80803), XTH18 (Q9M0D2), XTH19 (Q9M0D1), XTH1 (Q9SV61), XTH20 (Q9FI31), XTH21 (Q9ZV40), XTH22 (Q38857), XTH23 (Q38910), XTH24 (P24806), XTH25 (Q38907), XTH26 (Q9SVV2), XTH27 (Q8LDS2), XTH28 (Q38909), XTH29 (Q8L7H3), XTH2 (Q9SV60), XTH30 (Q38908), XTH31 (P93046), XTH32 (Q9SJL9), XTH33 (Q8LC45), XTH3 (Q9LJR7), XTH4 (Q39099), XTH5 (Q9XIW1), XTH6 (Q8LF99), XTH7 (Q8LER3), XTH8 (Q8L9A9), XTH9 (Q8LDW9)
- Brassica oleracea var. botrytis (Cauliflower): XET16A (Q6YDN9)
- Diospyros kaki (Kaki persimmon) (Diospyros chinensis): XTH1 (G5DAC6), XTH2 (G5DAC7), XTH6 (A0A067XRK9), XTH7 (A0A067XR63), XTH8 (A0A067YMX8)
- Glycine max (Soybean) (Glycine hispida): XTH1 (Q39857), P35694
- Nicotiana tabacum (Common tobacco): XTH (P93349)
- Oryza sativa subsp. japonica (Rice): XTH8 (Q76BW5)
- Phaseolus angularis (Azuki bean) (Vigna angularis): XTHA (Q41638), XTHB (Q8LNZ5)
- Populus tremula x Populus tremuloides (Hybrid aspen): XTH16-34 (Q8GZD5)
- Solanum lycopersicum (Tomato) (Lycopersicon esculentum): XTH1 (Q40144)
- Triticum aestivum (Wheat): XTH (Q41542)
